# Nrn1
Organism: Mus musculus
Protein name: Neuritin

Receptors in cell-cell communication lists:
- Cd36 (Platelet glycoprotein 4): listed by ConnectomeDB2025; inferred from the human pair; PMID 36178190